Phosphatidylethanolamine biosynthesis in Acinetobacter baumannii (strain SDF)

Class: Phospholipid metabolism

Sub-pathway: phosphatidylethanolamine from CDP-diacylglycerol
Step 2 of 2: Phosphatidylserine decarboxylase proenzyme, gene psd (ABSDF3526), UniProt B0VP52, EC 4.1.1.65
  a 1,2-diacyl-sn-glycero-3-phospho-L-serine + H(+) = a 1,2-diacyl-sn-glycero-3-phosphoethanolamine + CO2 [RHEA:20828]
  Cofactors: pyruvate
  Location: Cell membrane; Peripheral membrane protein
  Function: Catalyzes the formation of phosphatidylethanolamine (PtdEtn) from phosphatidylserine (PtdSer).
  Evidence for the pathway: by sequence model
